RpiR regulon
Lactobacillus acidophilus NCFM, RegPrecise 3

Biological process: Sugar utilization
Regulator family: RpiR
Regulator locus tag: LBA1172
Regulog: RpiR - Lactobacillaceae
Regulator type: Transcription factor
Regulation mode: repressor
Size: 4 genes in 2 operons
Method: comparative genomics reconstruction; positions are relative to the first gene's start codon

Regulated operons:
Operon rpiA-COG0673-COG0673
  Site: TGAAATTAATTTTCA at -196 (score 5.9)
  rpiA (LBA1174): Ribose 5-phosphate isomerase (EC 5.3.1.6)
  COG0673 (LBA1175): oxidoreductase, Gfo/Idh/MocA family
  COG0673 (LBA1176): oxidoreductase, Gfo/Idh/MocA family
Operon rpiR
  Site: TGAAAATTAATTTCA at -107 (score 5.9)
  rpiR (LBA1172): Predicted sugar utilization transcriptional regulator, RpiR family
